CXC Chemokine Signaling in Progression of Epithelial Ovarian Cancer: Theranostic Perspectives
CXC Chemokine Signaling in Progression of Epithelial Ovarian Cancer: Theranostic Perspectives. Xinxin Huang, et al. Int J Mol Sci. 2022 Mar;23(5):2642. PMC8910147, F1

CXCL/CXCR interactions in the tumor microenvironment (TME). Ovarian cancer cells are surrounded by a variety of different types of cells in the TME, and these cells communicate primarily via chemokines to regulate cancer cell proliferation, migration, and angiogenesis. Specifically, CAF-produced CXCL12 acts on CXCR4/7 and leads to activation of the MAPK pathway in cancer cells and the maturation of M2 macrophages which secrete ARG-1 to inhibit anti-tumor immunity. HIF-1α and HIF-2α induce M2 macrophages to express CXCL8/16 in the hypoxic environment; CXCL8/16 activates WNT/β-Catenin, PI3K/AKT, NF-KB, and VEGF signaling pathways in cancer cells and promotes cancer progression. CAF-produced CXCL11 promotes cancer cell proliferation and migration. Cancer cell-secreted CXCL12 recruits pDCs which produce angiogenic factors CXCL8 and TNF-α. Cancer cell-secreted CXCL1/5 recruits Neus, and IL-17A produced by Neus stimulates cancer cells to secrete more CXCL1. Cancer cell-secreted PAI-1 activates the NF-κB pathway and upregulates CXCL5/8 expression in CAMs. CSC-secreted MIF acts on CXCR2 and upregulates ARG-1 in MDSCs. ARG-1, arginase-1; PAI-1, plasminogen activator inhibitor-1; MIF, macrophage migration inhibitory factor. (Created with BioRender.com).

Automatic matches of the figure's words to Homo sapiens gene names (unchecked): CXCR4, CXCL1, CXCL9, CXCL10, ARG1, CXCL8, CXCL16, CXCL12, CXCR6, CXCR3, CXCR2, CXCR1, CTNNB1, CXCL11, FOS, CD4, CXCR5, CXCL5, PDC, MIF
Automatic matches of the figure's words to Mus musculus gene names (unchecked): Cxcr4, Cxcl1, Cxcl9, Cxcl10, Cxcl16, Caf, Cxcl12, Cxcr6, Cxcr3, Cxcr2, Cxcr1, Ctnnb1, Cxcl11, Fos, Cd4, Cxcr5, Cxcl5, Pdc, Mif
